# Putative methyltransferase NSUN5 (gene NSUN5, UniProt Q96P11, HMDBP09027, locus 7q11.23); also called NOL1-related protein, NOL1/NOP2/Sun domain family member 5, NOL1R, Williams-Beuren syndrome chromosomal region 20A protein

Organism: Homo sapiens
EC: 2.1.1.-
General function: Translation, ribosomal structure and biogenesis
Specific function: May have S-adenosyl-L-methionine-dependent methyl- transferase activity (Potential)
Domains: Nol1_Nop2_Fmu (PF01189)

## Associated metabolites
S-Adenosylmethionine

## References
PMID 14702039, PMID 15489334, PMID 18669648, PMID 19690332, PMID 17525332, PMID 12853948, PMID 12073013, PMID 11978965